Pathway: L-arginine biosynthesis
Organism: Cutibacterium acnes (strain DSM 16379 / KPA171202) (Propionibacterium acnes)

Class: Amino-acid biosynthesis

Sub-pathway: N(2)-acetyl-L-ornithine from L-glutamate
Step 2 of 4: Acetylglutamate kinase, gene argB (PPA1348), UniProt Q6A814, EC 2.7.2.8
  N-acetyl-L-glutamate + ATP = N-acetyl-L-glutamyl 5-phosphate + ADP [RHEA:14629]
  Location: Cytoplasm
  Function: Catalyzes the ATP-dependent phosphorylation of N-acetyl-L-glutamate.
  Evidence for the pathway: by sequence model

Sub-pathway: carbamoyl phosphate from bicarbonate
Step 1 of 1: Carbamoyl phosphate synthase large chain, gene carB (PPA1000), UniProt Q6A914, EC 6.3.4.16, 6.3.5.5
  hydrogencarbonate + L-glutamine + 2 ATP + H2O = carbamoyl phosphate + L-glutamate + 2 ADP + phosphate + 2 H(+) [RHEA:18633]
  hydrogencarbonate + NH4(+) + 2 ATP = carbamoyl phosphate + 2 ADP + phosphate + 2 H(+) [RHEA:18029]
  Cofactors: Mg(2+), Mn(2+)
  Evidence for the pathway: by sequence model

Sub-pathway: L-arginine from L-ornithine and carbamoyl phosphate
Step 1 of 3: Ornithine carbamoyltransferase, gene argF (PPA0584), UniProt Q6AA77, EC 2.1.3.3
  carbamoyl phosphate + L-ornithine = L-citrulline + phosphate + H(+) [RHEA:19513]
  Location: Cytoplasm
  Function: Reversibly catalyzes the transfer of the carbamoyl group from carbamoyl phosphate (CP) to the N(epsilon) atom of ornithine (ORN) to produce L-citrulline.
  Evidence for the pathway: by sequence model
Step 3 of 3: Argininosuccinate lyase, gene argH (PPA1346), UniProt Q6A816, EC 4.3.2.1
  2-(N(omega)-L-arginino)succinate = fumarate + L-arginine [RHEA:24020]
  Location: Cytoplasm
  Evidence for the pathway: by sequence model
